Target: PSAT1
Organism: Homo sapiens
Identifier: Q9Y617
Protein name: Phosphoserine aminotransferase

Regulation collected from pathway and interaction resources:
AR (Androgen receptor) induces transcription of PSAT1 [KEGG, TRRUST; PMID 24937452]
E2F4 (Transcription factor E2F4) regulates transcription of PSAT1 [HTRIdb; PMID 17531812]
Binding partners, no direction known: PSAT1 [HINT, HuRI; PMID 36851825]

Intercellular roles and location: intracellular